Organism: Homo sapiens

Regulation collected from pathway and interaction resources:
1. E2F4 (Transcription factor E2F4) activates [this gene product] [ACSN, SPIKE; PMID 15782160, 18319725]
2. PRKCA (Protein kinase C alpha type) acts on [this gene product] [PhosphoSite, iPTMnet; PMID 22389502]
3. SPEG (Striated muscle preferentially expressed protein kinase) activates [this gene product] [SIGNOR; PMID 27729468]
4. AR (Androgen receptor) regulates transcription of [this gene product] [HTRIdb; PMID 20610535]
5. Transcription factors without a cited paper, each regulates transcription of [this gene product]: E2F1 [PAZAR, RegNetwork, TRED, DoRothEA confidence A]
6. hsa-miR-24-3p targets the mRNA of [this gene product] [miRTarBase; PMID 22891046]
7. Phosphorylation at Ser165 by PRKCA [PhosphoSite]

Intercellular roles and location: intracellular, intracellular intercellular related, ion channel, plasma membrane, transmembrane, transmembrane predicted, transporter

Target: JPH2
Identifier: Q9BR39
Protein name: Junctophilin-2